quercetin glycoside biosynthesis (Arabidopsis)

Organism: Arabidopsis thaliana
Source: AraCyc 15.0

Steps:
1. quercetin + UDP-α-D-glucose => quercetin 7-O-glucoside + UDP + H+ (EC 2.4.1.237; RXN-8264)
   enzyme: flavonol 7-O-β-glucosyltransferase, encoded by AT3G46720.1, AT1G51210.1, AT5G03490.1, AT2G36770.1, AT5G38040.1, AT5G38010.1, AT2G36760.1, UGT73B5 (AT2G15480.1), AT3G46680.1, UGT73B3 (AT4G34131.1), AT2G36780.1, AT3G46690.1, AT5G37950.1, AT3G46700.1, AT3G46650.1; evidence: computational
   enzyme: quercetin 7-O-glucosyltransferase, encoded by UGT73B4 (AT2G15490.1), UGT76E11 (AT3G46670.1), UGT71C1 (AT2G29750.1), UGT88A1 (AT3G16520.3), UGT73C5 (AT2G36800.1), UGT73C6 (AT2G36790.1), UGT71C4 (AT1G07250.1), UGT76E12 (AT3G46660.1), UGT76E1 (AT5G59580.1), UGT71C2 (AT2G29740.1), UGT84B1 (AT2G23260.1), UGT76E2 (AT5G59590.1), UGT89B1 (AT1G73880.1), AT2G26480.1; evidence: experimental, PMID 15352060
   enzyme: quercetin 7-O-glucosyltransferase, encoded by AT3G53150.1; evidence: computational
   enzyme: quercetin 7-O-glucosyltransferase, encoded by UGT73B1 (AT4G34138.1); Km quercetin 35.3 µM; evidence: experimental, PMID 16794327, 12900416, 15352060. Note: The cDNA encoding the flavonol 7-O-glucosyltransferase (AtGT-2)) has been cloned from Arabidopsis thaliana and recombinant expressed in E. coli. The molecular function as 7-O-glucosyltransferase, i.e. attaching glucose to the 7-O-position of flavanones, flavanols and flavones was confirmed. The AtGT-2 showed broader substrate specificity with the highest affinities towards eriodictyol (100%), luteolin (92%), kaempferol (79%), naringenin (71%) and quercetin (64%) [PMID 16794327]. However, since flavonoid 7-O-glucosides have not yet been reported in Arabidopsis but the occurrence of flavonol 7-O-rhamnoside is well documented [PMID 12900416] it has been proposed that the in vivo substrate of AtGT-2 might actually be rhamnose.
   enzyme: quercetin 7-O-glucosyltransferase, encoded by UGT73B2 (AT4G34135.1); evidence: experimental, PMID 14697269, 15352060. Note: The cDNA encoding a flavonol 7-O-glucosyltransferase (AtGT-2) was isolated from Arabidopsis thaliana. Its molecular function of attaching glucose to the 7-O-position of the A-ring was confirmed as recombinant protein expressed in E. coli. The enzyme preferred to glucosylate the 7-O-position of flavonols such as kaempferol, quercetin and isorhamnetin, the flavanone naringenin or the flavones luteolin and apigenin and even the isoflavonoids genistein and daidzein. However, the enzyme also glucosylated the 3-O-position of the flavonols with a about 20fold lower efficiency. As a minor product flavonol 3,5-diglucosides (kaempferol, quercetin, isorhamnetin) were identified in vitro indicating that the enzyme may also be able to 3-O-glucosylate 7-O-glucosylated flavonol derivatives [PMID 14697269]. In contrary to the reported substrate specificity of this enzyme another author reported the characterization of an enzyme encoded by the same locus (At4g34135) that has been specific for the 3-O-position (C-ring) of flavonols, flavanones and flavones but also had a lower affinity to glucosylate the 7-O-position (A-ring) of kaempferol and quercetin. The reversed position preference of the two reported enzymes originating from the same locus remains to be validated. Additional information: The Arabidopsis locus At4g34135 consists of two splice variants (At4g34135.1 and At4g34135.2)
   enzyme: quercetin 7-O-glucosyltransferase, encoded by UGT73C1 (AT2G36750.1)
   enzyme: quercetin 7-O-glucosyltransferase, encoded by UGT74F1 (AT2G43840.2); evidence: experimental, PMID 15352060. Note: The specific activity is 1.03 nkat/mg protein [PMID 15352060].
2. quercetin + UDP-α-D-glucose => UDP + quercetin-3-glucoside + H+ (EC 2.4.1.91; RXN1F-462)
   enzyme: flavonol 3-O-glucosyltransferase, encoded by AT2G15480.2, AT4G15260.1, AT3G46700.1, AT3G46720.1, AT5G38010.1, AT5G38040.1, AT5G37950.1, AT5G17040.1, AT2G29710.1, AT5G03490.1, AT3G46690.1, AT3G46680.1, AT3G21790.1, AT3G46650.1, AT1G51210.1; evidence: computational
   enzyme: quercetin 3-O-glucosyltransferase, encoded by UGT76E2 (AT5G59590.1), UGT73B4 (AT2G15490.1), UGT71B5 (AT4G15280.1), UGT71B1 (AT3G21750.1), UGT78D1 (AT1G30530.1), UGT71C2 (AT2G29740.1), UGT71C4 (AT1G07250.1), UGT76E1 (AT5G59580.1), UGT71C5 (AT1G07240.1), UGT72B3 (AT1G01420.1), UGT76E12 (AT3G46660.1), UGT89B1 (AT1G73880.1), UGT73B1 (AT4G34138.1), UGT73B3 (AT4G34131.1), UGT76E11 (AT3G46670.1), UGT71B8 (AT3G21800.1), UGT88A1 (AT3G16520.3), UGT71C3 (AT1G07260.1), UGT78D2 (AT5G17050.1), UGT73B5 (AT2G15480.1), UGT78D3 (AT5G17030.1), UGT71D1 (AT2G29730.1), UGT73C6 (AT2G36790.1); evidence: experimental, PMID 15352060
   enzyme: quercetin 3-O-glucosyltransferase, encoded by AT4G15270.3, AT1G01390.2, AT1G01420.2, AT4G15280.2; evidence: computational
   enzyme: flavonol 3-O-glucosyltransferase, encoded by UGT73B2 (AT4G34135.1); evidence: experimental. Note: The cDNA encoding a flavonol 3-O-glucosyltransferase (AtGT-1) was isolated from Arabidopsis thaliana. Its molecular function of attaching glucose to the 3-O-position of the C-ring was confirmed as recombinant protein expressed in E. coli. However, although the enzyme preferred to glucosylate the 3-O-position of flavonols such as kaempferol, quercetin and isorhamnetin, flavonoids missing the 3-hydroxyl group such as the flavanones eriodictyol and naringenin or the flavones luteolin and apigenin were glucosylated with high efficiency at the 7-O-position of the A-ring. In contrary to the reported substrate specificity of this enzyme another author reported the characterization of an enzyme encoded by the same locus (At4g34135) that has been specific for the 7-O-position (A-ring) of flavonols, flavanones and flavones but also had a lower affinity to glucosylate the 3-O-position (C-ring) of kaempferol and quercetin, eventually also forming the flavonol 3,5-diglucosides [PMID 14697269]. The reversed position preference of the two reported enzymes originating from the same locus remains to be validated but may reflect the low substrate specificity of that glucosyltransferase (UGT73B2). Additional information: The Arabidopsis locus At4g34135 consists of two splice variants (At4g34135.1 and At4g34135.2)
3. quercetin-3-glucoside + UDP-α-D-glucose => quercetin-3-gentiobioside + UDP (EC 2.4.1; RXN-13797)
   no enzyme is linked to this step in the database
4. quercetin-3-gentiobioside + UDP-β-L-rhamnose => quercetin 3-O-gentiobioside-7-O-rhamnoside + UDP + H+ (EC 2.4.1; RXN-14012)
   enzyme: quercetin 3-gentiobioside 7-O-rhamnosyltransferase, encoded by UGT89C1 (AT1G06000.1); evidence: computational
   enzyme: quercetin 3-gentiobioside 7-O-rhamnosyltransferase, encoded by UGT89C1; evidence: experimental, PMID 17314094
5. quercetin-3-glucoside + UDP-α-D-glucose => quercetin 3-O-sophoroside + UDP (EC 2.4.1.239; RXN-14000)
   no enzyme is linked to this step in the database
   follows step 2
6. quercetin 3-O-sophoroside + UDP-β-L-rhamnose => quercetin 3-O-rhamnosyl(1->2)glucoside-7-O-rhamnoside + UDP + H+ (EC 2.4.1; RXN-14011)
   enzyme: quercetin 3-sophoroside 7-O-rhamnosyltransferase, encoded by UGT89C1; evidence: experimental, PMID 17314094
   enzyme: quercetin 3-sophoroside 7-O-rhamnosyltransferase, encoded by UGT89C1 (AT1G06000.1); evidence: computational
7. quercetin-3-glucoside + UDP-β-L-rhamnose => quercetin-3-O-glucoside-7-O-rhamnoside + UDP (EC 2.4.1; RXNQT-4161)
   enzyme: flavonol 7-O-rhamnosyltransferase, encoded by UGT89C1 (AT1G06000.1); evidence: experimental, PMID 17314094
   enzyme: quercetin 3-glucoside 7-O-rhamnosyltransferase, encoded by UGT89C1; evidence: experimental, PMID 17314094
   follows step 2
8. quercetin + UDP-β-L-rhamnose => H+ + quercetin 3-O-rhamnoside + UDP (EC 2.4.1; RXN-8267)
   enzyme: flavonol-3-O-rhamnosyltransferase, encoded by UGT78D1 (AT1G30530.1); evidence: experimental, PMID 12900416
   follows step 1
9. quercetin 3-O-rhamnoside + UDP-β-L-rhamnose => quercetin-3-rhamnoside-7-rhamnoside + UDP + H+ (EC 2.4.1; RXNQT-4162)
   enzyme: quercetin 3-rhamnoside 7-O-rhamnosyltransferase, encoded by UGT89C1; evidence: experimental, PMID 17314094
   enzyme: flavonol 7-O-rhamnosyltransferase, encoded by UGT89C1 (AT1G06000.1); evidence: experimental, PMID 17314094
10. UDP-α-D-glucose + quercetin-3-glucoside => quercetin 3,7-O-diglucoside + UDP (EC 2.4.1; RXN-8271)
   enzyme: quercetin-3-glucoside 7-O-glucosyltransferase, encoded by UGT73B3 (AT4G34131.1); evidence: computational
   enzyme: quercetin-3-glucoside-glucosyltransferase, encoded by UGT73B5 (AT2G15480.1); evidence: computational
   enzyme: flavonol 7-O-glucosyltransferase, encoded by UGT73B2 (AT4G34135.1); evidence: experimental, PMID 14697269. Note: The cDNA encoding a flavonol 7-O-glucosyltransferase (AtGT-2) was isolated from Arabidopsis thaliana. Its molecular function of attaching glucose to the 7-O-position of the A-ring was confirmed as recombinant protein expressed in E. coli. The enzyme preferred to glucosylate the 7-O-position of flavonols such as kaempferol, quercetin and isorhamnetin, the flavanone naringenin or the flavones luteolin and apigenin and even the isoflavonoids genistein and daidzein. However, the enzyme also glucosylated the 3-O-position of the flavonols with a about 20fold lower efficiency. As a minor product flavonol 3,5-diglucosides (kaempferol, quercetin, isorhamnetin) were identified in vitro indicating that the enzyme may also be able to 3-O-glucosylate 7-O-glucosylated flavonol derivatives [PMID 14697269]. In contrary to the reported substrate specificity of this enzyme another author reported the characterization of an enzyme encoded by the same locus (At4g34135) that has been specific for the 3-O-position (C-ring) of flavonols, flavanones and flavones but also had a lower affinity to glucosylate the 7-O-position (A-ring) of kaempferol and quercetin. The reversed position preference of the two reported enzymes originating from the same locus remains to be validated. Additional information: The Arabidopsis locus At4g34135 consists of two splice variants (At4g34135.1 and At4g34135.2)
   follows step 2
11. UDP-α-D-glucose + quercetin 3-O-rhamnoside => quercetin 3-O-rhamnoside-7-O-glucoside + UDP (EC 2.4.1; RXN-8268)
   enzyme: quercetin 3-O-rhamnoside-glucosyltransferase, encoded by UGT73C1 (AT2G36750.1)
   enzyme: UDP-glycosyltransferase, encoded by AT2G36780.1, AT2G36770.1, AT2G36760.1; evidence: computational
   enzyme: flavonol-3-O-glycoside-7-O-glucosyltransferase, encoded by UGT73C6 (AT2G36790.1); evidence: experimental, PMID 12900416
   enzyme: glucosyltransferase, encoded by UGT73C5 (AT2G36800.1)
   follows step 8
12. UDP-α-D-glucose + quercetin-3-glucoside => quercetin 3,5-O-diglucoside + UDP (EC 2.4.1; RXN-8265)
   no enzyme is linked to this step in the database
   follows step 2

Genes (51): AT3G46720, UGT73B4, UGT76E11, UGT71C1, UGT88A1, AT1G51210, DOGT1, AT5G03490, AT2G36770, AT5G38040, AT5G38010, UGT73C6, UGT73D1, UGT71C4, UGT76E12, UGT73C2, UGT73B5, AT3G46680, UGT73B3, UGT73B1, AT2G36780, UGT73B2, UGT76E1, UGT71C2, AT3G46690, AT5G37950, AT3G46700, UGT84B1, UGT76E2, UGT89B1, AT3G46650, UGT76D1, UGT73C1, UGT74F1, AT4G15260, UGT71B5, UGT71B1, UGT78D1, AT4G15270, UGT71C5, UGT72B3, AT5G17040, AT2G29710, UGT71B8, AT1G01390, UGT71C3, UGT78D2, AT3G21790, UGT78D3, UGT71D1, AT1G06000

Identifier: PWY-5321
Pathway class: Flavonol Biosynthesis
Part of: superpathway of flavones and derivatives biosynthesis; superpathway of flavones and derivatives biosynthesis
Linked pathways: quercetin -> flavonol biosynthesis
Evidence: experimental
References: PMID 17314094, 16794327, 12900416, 14697269, 16214386, 11960739, 16395586, 8528278, 9112784, 16939316, 10514319, 16097445, 16176136

Summary:
General Background

Flavonole such as quercetin and its glycosidic derivatives (this pathway) and kaempferol/kaempferol glycoside (compare kaempferol glycoside biosynthesis (Arabidopsis)) are the major flavonoids found in Arabidopsis thaliana [PMID 10514319] [PMID 16939316]. Metabolic mutants of Arabidopsis were found to express a different profile of flavonols emphasizing the value of metabolic profiling for the exploration of the underlying pathways. 

The occurrence of the two main flavonols kaempferol and quercetin is predominant in different tissues. Quercetin appears to be the main flavonoid in seeds and kaempferol is more prominent in flowers of Arabidopsis [PMID 9112784, 8528278]. Beside the glycosylated monomeric flavonols, dimers and oligomers of flavonols have been identified in Arabidopsis which again accumulate in a spatially and temporally controlled manner that is dependent of seed development and maturation of seeds [PMID 16395586].

The biological function of flavonoids including flavonols such as UV-protection, defense and resistance against biological and non-biological agents and interacting with plant hormones [PMID 11960739] has been investigated in depth. However, flavonols also have a significant impact on human health as that they are an important component of the daily diet. Flavonols are involved in the prevention of cancer and cardiovascular diseases that have attracted researchers to reveal the causal molecular principles [PMID 16176136, 16097445].

About This Pathway

Glycosylation is one of the most widespread modifications of plant secondary metabolites that can alter properties and functions of the modified compound. 120 putative UDP-glucose: glycosyltransferases alone have been predicted from the genome of Arabidopsis but for only a few their molecular function has been verified experimentally [PMID 16214386]. 

The metabolic steps that generate glycosides of quercetin are catalyzed by enzymes that express broader substrate specificity and usually accept kaempferol and/or isorhamnetin to a comparable degree. In general, flavonols are preferred over flavones and flavanones [PMID 14697269] [PMID 12900416] matching the flavonoid composition found in Arabidopsis.

The glycosyltransferases acting in Arabidopsis thaliana have been demonstrated to preferentially transport sugars to the 3-OH and 7-OH position of the C and the A-ring of the flavonol, respectively. The enzymes catalyzing the 3-O and 7-O--glucosylation have been purified from Arabidopsis [PMID 16794327] [PMID 14697269]. Quercetin and kaempferol-3-rhamnoside are the most abundant flavonols reported and the corresponding enzymes have been purified and characterized via a functional genomic approach just recently [PMID 12900416]. The quercetin biosynthesis as displayed reflects the currently known enzymatic steps and the results of metabolic profiling [PMID 16939316, 16395586] but some of the enzymes catalyzing the formation of e.g. quercetin-3,5-diglucoside remain to be characterized.The identification of the flavonol 7-O-rhamnosyltransferase responsible for the formation of major kaempferol and quercetin glycosides in Arabidopsis has been achieved by utilizing transcriptome expression analysis. The molecular function of the flavonol 7-O-rhamnosyltransferase (UGT89C1) was confirmed through T-DNA mutants knocked out for the UGT89C1 in which rhamnosylated flavonols could not be found in the metabolic profile. In addition, the recombinant expressed GST-fusion protein demonstrated the very specific 7-rhamnosylation for flavonol mono- and diglucosides [PMID 17314094]. The enzymes catalyzing the steps leading to the generation of the precursor compounds quercetin 3-O-sophoroside and quercetin-3-gentiobioside have not yet been identified and remain to be shown.
